KDO2-lipid A biosynthesis, Raetz pathway, non-LpxL-LpxM type
KEGG module M00866
Class: Pathway modules > Glycan metabolism > Lipopolysaccharide metabolism

Required orthologs, block by block:
Step 1: UDP-N-acetylglucosamine acyltransferase (lpxA, K00677) Genes: Arabidopsis LpxA; E. coli lpxA.
Step 2: UDP-3-O-[3-hydroxymyristoyl] N-acetylglucosamine deacetylase (lpxC, K02535) or UDP-3-O-[3-hydroxymyristoyl] N-acetylglucosamine deacetylase / 3-hydroxyacyl-[acyl-carrier-protein] dehydratase (lpxC-fabZ, K16363) Genes: Arabidopsis LpxC1, LpxC3, LpxC4, LpxC5; E. coli lpxC.
Step 3: UDP-3-O-[3-hydroxymyristoyl] glucosamine N-acyltransferase (lpxD, K02536) Genes: Arabidopsis LpxD1, LpxD2; E. coli lpxD.
Step 4: UDP-2,3-diacylglucosamine hydrolase (lpxH, K03269) or UDP-2,3-diacylglucosamine hydrolase (lpxI, K09949) Genes: E. coli lpxH.
Step 5: lipid-A-disaccharide synthase (lpxB, K00748) Genes: Arabidopsis LpxB; E. coli lpxB.
Step 6: tetraacyldisaccharide 4'-kinase (lpxK, K00912) Genes: Arabidopsis LpxK; E. coli lpxK.
Step 7: 3-deoxy-D-manno-octulosonic-acid transferase (kdtA, waaA, K02527) Genes: Arabidopsis KDTA; E. coli waaA.
Step 8: Kdo2-lipid IVA lauroyltransferase/acyltransferase (lpxL, htrB, K02517) Genes: E. coli lpxL.
Step 9: Kdo2-lipid IVA 3' secondary acyltransferase (lpxJ, K09778)

Logical definition:
K00677 (K02535,K16363) K02536 (K03269,K09949) K00748 K00912 K02527 K02517 K09778

Pathways:
  Lipopolysaccharide biosynthesis (map00540)
  Metabolic pathways (map01100)

References:
  Li H et al. Lipopolysaccharide Structure and Biosynthesis in Helicobacter pylori. Helicobacter 21:445-461 (2016) doi:10.1111/hel.12301
  Whitfield C and Trent MS. Biosynthesis and export of bacterial lipopolysaccharides. Annu Rev Biochem 83:99-128 (2014) doi:10.1146/annurev-biochem-060713-035600
